Candidate Homo sapiens genes, from OCR of the figure and alias matching: NHS, ATP8A2, HYCC1, RIT2, HBS1L, ACACA, BMS1, ACACB

Caption: Ethylene biosynthetic pathway. Methionine serves as the precursor of ethylene, and it is catalyzed by SAM synthetase to format S-AdoMet (SAM) at the expense of one molecule of ATP per molecule (Bürstenbinder et al., 2007). Subsequently, SAM is metabolized into 1-aminocyclopropane-1-carboxylic acid (ACC) by ACC synthase (ACS) (Pattyn et al., 2021). Additionally, SAM can be diverted to methylthioadenosine (MTA), which can be recycled back to methionine via α-keto-γ-methylthio-butyric acid (KMB) through the Yang cycle (Bürstenbinder et al., 2007). Finally, the catalytic action of ACC oxidase (ACO) converts ACC into ethylene, initiating downstream ethylene sensing and signaling (Yoon and Kieber, 2013). Furthermore, various transcription factors, ubiquitin ligases, regulators, and environmental stresses are involved in regulating the expression of ACS and ACO expression (Lyzenga and Stone, 2012; Pattyn et al., 2021)
Paper: Ethylene biosynthesis and signal transduction during ripening and softening in non-climacteric fruits: an overview. Meiying Liu, et al. Front Plant Sci. 2024;15(NA). PMC11082881, F1
Pathway figure: Ethylene biosynthetic pathway
